A glycan

[Properties]
* Mass: 1974.8
* Composition: (Gal)1 (GalNAc)1 (GlcNAc)4 (LFuc)2 (Man)3

Name of this glycan: (Gal)1 (GalNAc)1 (GlcNAc)4 (LFuc)2 (Man)3
KEGG glycan G04351

[Cross-references]
* CCSD
* GlyTouCan: G62519IY
* JCGGDB: JCGG-STR010889
